AMP biosynthesis via de novo pathway in Neisseria meningitidis serogroup B (strain ATCC BAA-335 / MC58)

Class: Purine metabolism

Sub-pathway: AMP from IMP
Step 1 of 2: Adenylosuccinate synthetase, gene purA (NMB0815), UniProt Q9K012, EC 6.3.4.4
  IMP + L-aspartate + GTP = N(6)-(1,2-dicarboxyethyl)-AMP + GDP + phosphate + 2 H(+) [RHEA:15753]
  Cofactors: Mg(2+)
  Location: Cytoplasm
  Function: Plays an important role in the de novo pathway of purine nucleotide biosynthesis. Catalyzes the first committed step in the biosynthesis of AMP from IMP.
  Evidence for the pathway: by sequence model
